MNXR164614: reaction in the MetaNetX namespace

Reaction: NADH (MNXM10) + 4-isopropenyl-2-oxocyclohexane-1-carbonyl-CoA (MNXM1370796) + H(+) (MNXM1) = 2-hydroxy-4-isopropenylcyclohexane-1-carbonyl-CoA (MNXM739343) + NAD(+) (MNXM8)
Mass and charge balanced.
Compounds:
- NADH (MNXM10; chebi:57945), C21H27N7O14P2, charge -2, SMILES NC(=O)C1=CN([C@@H]2O[C@H](COP(=O)([O-])OP(=O)([O-])OC[C@H]3O[C@@H](N4C=NC5=C4N=CN=C5N)[C@H](O)[C@@H]3O)[C@@H](O)[C@H]2O)C=CC1
- 4-isopropenyl-2-oxocyclohexane-1-carbonyl-CoA (MNXM1370796; chebi:29489), C31H48N7O18P3S, charge 0, SMILES C=C(C)C1CCC(C(=O)SCCNC(=O)CCNC(=O)[C@H](O)C(C)(C)COP(=O)(O)OP(=O)(O)OC[C@H]2O[C@@H](N3C=NC4=C3N=CN=C4N)[C@H](O)[C@@H]2OP(=O)(O)O)C(=O)C1
- H(+) (MNXM1; mnx:PROTON), H, charge 1, SMILES [H+]
- 2-hydroxy-4-isopropenylcyclohexane-1-carbonyl-CoA (MNXM739343; chebi:29473), C31H50N7O18P3S, charge 0, SMILES C=C(C)C1CCC(C(=O)SCCNC(=O)CCNC(=O)[C@H](O)C(C)(C)COP(=O)(O)OP(=O)(O)OC[C@H]2O[C@@H](N3C=NC4=C3N=CN=C4N)[C@H](O)[C@@H]2OP(=O)(O)O)C(O)C1
- NAD(+) (MNXM8; chebi:57540), C21H26N7O14P2, charge -1, SMILES NC(=O)C1=CC=C[N+]([C@@H]2O[C@H](COP(=O)([O-])OP(=O)([O-])OC[C@H]3O[C@@H](N4C=NC5=C4N=CN=C5N)[C@H](O)[C@@H]3O)[C@@H](O)[C@H]2O)=C1
EC numbers: 1.1.1

The same reaction in each source database:
- MetaCyc RXN-20144: 2-hydroxy-4-isopropenylcyclohexane-1-carboxyl-CoA + NAD+ => 2-oxo-4-Isopropenylcyclohexane-1-carboxyl-CoA + NADH + H+
